Lpp: innate immunity interactions
Curated in InnateDB. Organism: Mus musculus.

Stat4 interacts with Lpp (transcriptional regulation; Lpp dna). chromatin immunoprecipitation array, CD4-positive helper T cell, PMID 19710469